RHEA:43748: hexacosanoate + ATP + CoA = hexacosanoyl-CoA + AMP + diphosphate

Participants:
- hexacosanoate [cerotate]: CHEBI:31013; formula C26H51O2, charge -1; SMILES CCCCCCCCCCCCCCCCCCCCCCCCCC(=O)[O-]
- ATP [ATP(4−)]: CHEBI:30616; formula C10H12N5O13P3, charge -4; SMILES Nc1ncnc2c1ncn2[C@@H]1O[C@H](COP(=O)([O-])OP(=O)([O-])OP(=O)([O-])[O-])[C@@H](O)[C@H]1O
- CoA [coenzyme A(4−)]: CHEBI:57287; formula C21H32N7O16P3S, charge -4; SMILES CC(C)(COP(=O)([O-])OP(=O)([O-])OC[C@H]1O[C@@H](n2cnc3c(N)ncnc32)[C@H](O)[C@@H]1OP(=O)([O-])[O-])[C@@H](O)C(=O)NCCC(=O)NCCS
- hexacosanoyl-CoA [hexacosanoyl-CoA(4−)]: CHEBI:64868; formula C47H82N7O17P3S, charge -4; SMILES CCCCCCCCCCCCCCCCCCCCCCCCCC(=O)SCCNC(=O)CCNC(=O)[C@H](O)C(C)(C)COP(=O)([O-])OP(=O)([O-])OC[C@H]1O[C@@H](n2cnc3c(N)ncnc32)[C@H](O)[C@@H]1OP(=O)([O-])[O-]
- AMP [adenosine 5'-monophosphate(2−)]: CHEBI:456215; formula C10H12N5O7P, charge -2; SMILES Nc1ncnc2c1ncn2[C@@H]1O[C@H](COP(=O)([O-])[O-])[C@@H](O)[C@H]1O
- diphosphate [diphosphate(3−)]: CHEBI:33019; formula HO7P2, charge -3; SMILES O=P([O-])([O-])OP(=O)([O-])O
Reaction SMILES (left to right): CCCCCCCCCCCCCCCCCCCCCCCCCC(=O)[O-].NC1=NC=NC2=C1N=CN2[C@@H]1O[C@H](COP(=O)([O-])OP(=O)([O-])OP(=O)([O-])[O-])[C@@H](O)[C@H]1O.CC(C)(COP(=O)([O-])OP(=O)([O-])OC[C@H]1O[C@@H](N2C=NC3=C2N=CN=C3N)[C@H](O)[C@@H]1OP(=O)([O-])[O-])[C@@H](O)C(=O)NCCC(=O)NCCS>>CCCCCCCCCCCCCCCCCCCCCCCCCC(=O)SCCNC(=O)CCNC(=O)[C@H](O)C(C)(C)COP(=O)([O-])OP(=O)([O-])OC[C@H]1O[C@@H](N2C=NC3=C2N=CN=C3N)[C@H](O)[C@@H]1OP(=O)([O-])[O-].NC1=NC=NC2=C1N=CN2[C@@H]1O[C@H](COP(=O)([O-])[O-])[C@@H](O)[C@H]1O.O=P([O-])([O-])OP(=O)([O-])O
Status: approved, chemically balanced.
Gene Ontology function: GO:0031957 very long-chain fatty acid-CoA ligase activity
Specific form of: a very long-chain fatty acid + ATP + CoA = a very long-chain fatty acyl-CoA + AMP + diphosphate (RHEA:54536)

Enzymes curated in Swiss-Prot (4 proteins, 4 organisms):
- Homo sapiens (Human): SLC27A5, Long-chain fatty acid transport protein 5 (Q9Y2P5; physiological direction left-to-right; experimental; PMID:10479480)
- Mycobacterium tuberculosis (strain ATCC 25618 / H37Rv): fadD13, Long-chain-fatty-acid--CoA ligase FadD13 (P9WQ37; physiological direction left-to-right; experimental; PMID:20027301)
- Mus musculus (Mouse): Slc27a5, Long-chain fatty acid transport protein 5 (Q4LDG0; physiological direction left-to-right; by similarity)
- Rattus norvegicus (Rat): Slc27a5, Long-chain fatty acid transport protein 5 (Q9ES38; physiological direction left-to-right; by similarity)

Literature: PMID:20027301, PMID:10479480
